Relations of Homo sapiens GALNT13 in HumanCyc, through Pathway Commons
The pairs below are inferred automatically from reactions and complexes. Any citations are for those, not for the pair itself.

GALNT13 catalyses a step that follows the step catalysed by CDC14A; CDC14B; CDC14C; CDKN3; CHP1; CTDNEP1; CTDP1; CTDSP1; CTDSP2; DUSP1; DUSP10; DUSP12; DUSP13A; DUSP13B; DUSP14; DUSP15; DUSP16; DUSP18; DUSP19; DUSP2; DUSP21; DUSP22; DUSP23; DUSP26; DUSP28.
GALNT13 catalyses a step that follows the step catalysed by DUSP29; DUSP3; DUSP4; DUSP5; DUSP6; DUSP7; DUSP8; DUSP9; EPM2A; GALE [PMID 15175331]; ILKAP; OGA [PMID 11788610]; PHLPP1; PHLPP2; PPEF1; PPEF2; PPM1A; PPM1B; PPM1D; PPM1E; PPM1F; PPM1G; PPM1H; PPM1J; PPM1K.
GALNT13 catalyses a step that follows the step catalysed by PPM1L; PPM1M; PPM1N; PPP1CA; PPP1CC; PPP1R10; PPP1R1C; PPP1R2C; PPP1R2P1; PPP1R3B; PPP1R3C; PPP1R3D; PPP1R7; PPP2CA; PPP2R1A; PPP2R5C; PPP3CA; PPP3CB; PPP3CC; PPP3R2; PPP4C; PPP4R1L; PPP4R2; PPP5C; PPP6C.
GALNT13 catalyses a step that follows the step catalysed by PPTC7; PTEN [PMID 9256433]; PTPMT1; SSH1; SSH2; SSH3; SSU72; UBLCP1; UGT2A1.
GALNT13 catalyses a step that precedes the step catalysed by NME1 [PMID 9924799]; NME2 [PMID 9924799]; NME2P1; NME3; NME4 [PMID 9098850]; NME5; NME6; NME7; RRM1 [PMID 16376858]; RRM2 [PMID 16376858]; RRM2B.
GALNT13 controls consumption of UDP-N-acetyl-alpha-D-galactosamine(2-).
GALNT13 controls production of UDP(3-) [PMID 9295285, 9394011, 9765313, 10767557, 12417297, 12507512 and 3 more].